Salmonella enterica serotype O:3,10 O antigen biosynthesis

Organisms with evidence: Salmonella enterica subsp. enterica serovar Typhimurium, Sinorhizobium meliloti 1021
Source: MetaCyc
The source copy stores no step order; order and directions below are inferred from shared metabolites.

Identifier: PWY-8196
Synonyms: group E Salmonella O antigen biosynthesis
Pathway class: O-Antigen Biosynthesis
Expected taxonomic range: Bacteria

Reactions in order:
1. UDP-α-D-galactose + di-trans,octa-cis-undecaprenyl phosphate => α-D-galactosyl-diphosphoundecaprenol + UMP (EC 2.7.8.6; 2.7.8.6-RXN)
   enzyme: undecaprenyl-phosphate galactose phosphotransferase [Salmonella enterica], encoded by rfbP (STM2082)
   enzyme: undecaprenyl-phosphate galactose phosphotransferase [Sinorhizobium meliloti], encoded by exoY (RB1069); located in inner membrane (sensu Gram-negative Bacteria)
2. dTDP-β-L-rhamnose + α-D-galactosyl-diphosphoundecaprenol => α-L-Rha-(1→3)-α-D-Gal-PP-Und + dTDP + H+ (EC 2.4.1.377; RXN-21844)
   enzyme: dTDP-Rha:alpha-D-Gal-diphosphoundecaprenol alpha-1,3-rhamnosyltransferase, gene not recorded
3. GDP-α-D-mannose + α-L-Rha-(1→3)-α-D-Gal-PP-Und => beta-D-Man--(1->4)-alpha-L-Rha-(1->3)-alpha-D-Gal-PP-Und + GDP + H+ (EC 2.4.1.383; RXN-21852)
   enzyme: GDP-Man:alpha-L-Rha-(1,3)-alpha-D-Gal-PP-Und beta-mannosyltransferase, gene not recorded
4. beta-D-Man--(1->4)-alpha-L-Rha-(1->3)-alpha-D-Gal-PP-Und + H+ [out] => beta-D-Man--(1->4)-alpha-L-Rha-(1->3)-alpha-D-Gal-PP-Und [out] + H+ (TRANS-RXN-435)
   enzyme: Salmonella enterica O:3,10 antigen repeat unit flippase, gene not recorded
5. 2 beta-D-Man--(1->4)-alpha-L-Rha-(1->3)-alpha-D-Gal-PP-Und => Salmonella enterica serotype O:3,10 O antigen + di-trans,octa-cis-undecaprenyl diphosphate + H+ (EC 2.4.99.-; RXN-22036)
   enzyme: Salmonella O:3,10 antigen polymerase, gene not recorded
   follows step 3

Genes (2): rfbP, exoY
